Organism: Homo sapiens
Source: HGNC, mainclass

Members (4):
NELFA, NELFB, NELFCD, NELFE

Category: Negative elongation factor complex members